Reaction: 6 CO2 (MNXM13) + Hexadecenoyl-ACP (MNXM162372) + 13 NADP(+) (MNXM5) + 6 ACP (MNXM740696) + 7 H2O (WATER) = acetoacetyl-[acp] (MNXM727386) + 6 Malonyl-acyl-carrierprotein- (MNXM731940) + 13 NADPH (MNXM738702)
Not balanced or not checked.
Compounds:
- CO2 (MNXM13; chebi:16526), CO2, charge 0, SMILES O=C=O
- Hexadecenoyl-ACP (MNXM162372; seedM:cpd15239)
- NADP(+) (MNXM5; chebi:58349), C21H25N7O17P3, charge -3, SMILES NC(=O)C1=CC=C[N+]([C@@H]2O[C@H](COP(=O)([O-])OP(=O)([O-])OC[C@H]3O[C@@H](N4C=NC5=C4N=CN=C5N)[C@H](OP(=O)([O-])[O-])[C@@H]3O)[C@@H](O)[C@H]2O)=C1
- ACP (MNXM740696; seedM:cpd11493)
- H2O (WATER; mnx:WATER), H2O, charge 0, SMILES [H]O[H]
- acetoacetyl-[acp] (MNXM727386; chebi:2393), C4H5O2S*, charge 0, SMILES [*]SC(=O)CC(C)=O
- Malonyl-acyl-carrierprotein- (MNXM731940; seedM:cpd11492)
- NADPH (MNXM738702; chebi:57783), C21H26N7O17P3, charge -4, SMILES NC(=O)C1=CN([C@@H]2O[C@H](COP(=O)([O-])OP(=O)([O-])OC[C@H]3O[C@@H](N4C=NC5=C4N=CN=C5N)[C@H](OP(=O)([O-])[O-])[C@@H]3O)[C@@H](O)[C@H]2O)C=CC1

The same reaction in each source database:
- ModelSEED: 13 NADPH + 12 H+ + Acetoacetyl-ACP + 6 Malonyl-acyl-carrierprotein- = 7 H2O + 13 NADP + 6 CO2 + 6 ACP + Hexadecenoyl-ACP

Names: Fatty acid biosynthesis (n-C16:1); C161SN

Source identifiers: ModelSEED rxn10103
MetaNetX MNXR136185
